# (Gal)3 (GlcNAc)3
KEGG glycan G06172

## Properties
  Mass: 1114
  Composition: (Gal)3 (GlcNAc)3

## Cross-references
  CCSD
  GlyTouCan: G56871FW
  JCGGDB: JCGG-STR012238
